MNXR197491: reaction in the MetaNetX namespace

Reaction: predesmethylbassianin A = desmethylbassianin
Not balanced or not checked.
Compounds:
- predesmethylbassianin A (MNXM1368244; metacycM:CPD-17131), C22H24NO4, charge -1, SMILES CCC(C)/C=C/C=C/C=C/C(=O)C1=C([O-])C(CC2=CC=C(O)C=C2)NC1=O
- desmethylbassianin (MNXM1368278; metacycM:CPD-17133), C22H21NO5, charge -2, SMILES CCC(C)/C=C/C=C/C=C/C(=O)C1=C([O-])C(C2=CC=C(O)C=C2)=CN([O-])C1=O

The same reaction in each source database:
- MetaCyc RXN-15896: predesmethylbassianin A => desmethylbassianin
